A biochemical reaction

[Equation]
Geranial + NAD+ + H2O <=> Geranic acid + NADH + H+

[Compounds]
  H2O (C00001, H2O)
  NAD+ (C00003, C21H28N7O14P2)
  NADH (C00004, C21H29N7O14P2)
  H+ (C00080, H)
  Geranial (C01499, C10H16O)
  Geranic acid (C16461, C10H16O2)

[Substrate-product pairs]
  NAD+ / NADH (RC00001)
  Geranial / Geranic acid (RC00218)

[Pathways]
  Pinene, camphor and geraniol degradation (map00907)
  Microbial metabolism in diverse environments (map01120)

This reaction is geranial:NAD+ oxidoreductase.
KEGG reaction R08086

[Enzymes]
  geranial dehydrogenase (EC 1.2.1.86)

[Orthologs]
  geranial dehydrogenase (geoB, K17832)

[References]
  Hoschle B et al. Methylcrotonyl-CoA and geranyl-CoA carboxylases are involved in leucine/isovalerate utilization (Liu) and acyclic terpene utilization (Atu), and are encoded by liuB/liuD and atuC/atuF, in Pseudomonas aeruginosa. Microbiology 151:3649-56 (2005) PMID:16272386
